# Dilpacimab (USAN/INN)
KEGG drug D11642

[Properties]
- Formula: C8888H13570N2342O2768S58
- Exact mass: 199255.6888
- Mol weight: 199378.74
- Type: Peptide Bispecific antibody
- Sequence: (Heavy chain) EVQLVESGGG LVQPGGSLRL SCAASGFTFS NFPMAWVRQA PGKGLEWVAT ISSSDGTTYY RDSVKGRFTI SRDNAKNSLY LQMNSLRAED TAVYYCARGY YNSPFAYWGQ GTLVTVSSAS TKGPEVQLVE SGGGLVQPGG SLRLSCAASG YTFTNYGMNW VRQAPGKGLE WVGWINTYTG EPTYAADFKR RFTFSLDTSK STAYLQMNSL RAEDTAVYYC AKYPHYYGSS HWYFDVWGQG TLVTVSSAST KGPSVFPLAP SSKSTSGGTA ALGCLVKDYF PEPVTVSWNS GALTSGVHTF PAVLQSSGLY SLSSVVTVPS SSLGTQTYIC NVNHKPSNTK VDKKVEPKSC DKTHTCPPCP APEAAGGPSV FLFPPKPKDT LMISRTPEVT CVVVDVSHED PEVKFNWYVD GVEVHNAKTK PREEQYNSTY RVVSVLTVLH QDWLNGKEYK CKVSNKALPA PIEKTISKAK GQPREPQVYT LPPSREEMTK NQVSLTCLVK GFYPSDIAVE WESNGQPENN YKTTPPVLDS DGSFFLYSKL TVDKSRWQQG NVFSCSVMHE ALHNHYTQKS LSLSPGK (Light chain) DIQMTQSPSS LSASVGDRVT ITCRASEDIY SNLAWYQQKP GKAPKLLIYD TNNLADGVPS RFSGSGSGTD FTLTISSLQP EDFATYYCQQ YNNYPPTFGQ GTKLEIKRTV AAPSVFIFPP DIQMTQSPSS LSASVGDRVT ITCSASQDIS NYLNWYQQKP GKAPKVLIYF TSSLHSGVPS RFSGSGSGTD FTLTISSLQP EDFATYYCQQ YSTVPWTFGQ GTKVEIKRTV AAPSVFIFPP SDEQLKSGTA SVVCLLNNFY PREAKVQWKV DNALQSGNSQ ESVTEQDSKD STYSLSSTLT LSKADYEKHK VYACEVTHQG LSSPVTKSFN RGEC (Disulfide bridge: H22-H96, H146-H220, H274-H330, H350-L334, H356-H'356, H359-H'359, H391-H451, H497-H555, H'22-H'96, H'146-H'220, H'274-H'330, H'350-L'334, H'391-H'451, H'497-H'555, L23-L88, L143-L208, L254-L314, L'23-L'88, L'143-L'208, L'254-L'314)

[Efficacy]
- Antineoplastic

[Targets]
- DLL4
- VEGFA

[Pathways of the targets]
- Ras signaling pathway (hsa04014)
- PI3K-Akt signaling pathway (hsa04151)
- Notch signaling pathway (hsa04330)
- VEGF signaling pathway (hsa04370)
- Pathways in cancer (hsa05200)

[Classification]
- Target-based classification of drugs > Signaling molecules and receptors > Cytokines > Growth factors (RTK-binding) > VEGFA
- Target-based classification of drugs > Not elsewhere classified > Environmental information processing > Notch signaling > DLL4

[Cross-references]
- CAS: 1791420-09-1
- PubChem: 405226509
